# GDP-L-Col biosynthesis, GDP-Man => GDP-L-Col
KEGG module M01017
Class: Pathway modules > Glycan metabolism > Nucleotide sugar biosynthesis

Reaction steps:
1. GDP-mannose => GDP-4-dehydro-6-deoxy-D-mannose. GDP-mannose <=> GDP-4-dehydro-6-deoxy-D-mannose + H2O (R00888, EC 4.2.1.47); catalysed by GDPmannose 4,6-dehydratase (gmd, GMDS, K01711). Genes: human GMDS; Arabidopsis MUR1, GMD1; E. coli gmd.
2. GDP-4-dehydro-6-deoxy-D-mannose => GDP-4-dehydro-3,6-dideoxy-alpha-D-mannose. GDP-4-dehydro-6-deoxy-D-mannose + L-Glutamate <=> GDP-4-dehydro-3,6-dideoxy-alpha-D-mannose + 2-Oxoglutarate + Ammonia (R11409, EC 4.2.1.168); catalysed by GDP-4-dehydro-6-deoxy-alpha-D-mannose 3-dehydratase (colD, K21131).
3. GDP-4-dehydro-3,6-dideoxy-alpha-D-mannose => GDP-beta-L-colitose. GDP-beta-L-colitose + NAD+ <=> GDP-4-dehydro-3,6-dideoxy-alpha-D-mannose + NADH + H+ (R10420, EC 1.1.1.356); catalysed by GDP-L-colitose synthase (colC, K21130). Alternatively: GDP-beta-L-colitose + NADP+ <=> GDP-4-dehydro-3,6-dideoxy-alpha-D-mannose + NADPH + H+ (R10421, EC 1.1.1.356); catalysed by GDP-L-colitose synthase (colC, K21130).

Required orthologs, block by block:
1. GDPmannose 4,6-dehydratase (gmd, GMDS, K01711)
2. GDP-4-dehydro-6-deoxy-alpha-D-mannose 3-dehydratase (colD, K21131)
3. GDP-L-colitose synthase (colC, K21130)

Logical definition:
K01711 K21131 K21130

Organisms with the complete set:
* 67 genomes: Bacteria 66, Other 1
* Including Escherichia coli O111:H- 11128 (EHEC), Escherichia coli O55:H7 CB9615 (EPEC), Escherichia coli O55:H7 RM12579 (EPEC), Yersinia similis, Arsenophonus apicola aApi_AU, Vibrio gigantis

Pathways:
* O-Antigen nucleotide sugar biosynthesis (map00541)
* Metabolic pathways (map01100)
* Biosynthesis of nucleotide sugars (map01250)

References:
* Alam J et al. Biosynthesis of colitose: expression, purification, and mechanistic characterization of GDP-4-keto-6-deoxy-D-mannose-3-dehydrase (ColD) and GDP-L-colitose synthase (ColC). Biochemistry 43:16450-60 (2004) doi:10.1021/bi0483763
